Ligand: Hmgb2
Organism: Mus musculus
Protein name: High mobility group protein B2

Receptors in cell-cell communication lists:
Ar (Androgen receptor): listed by NicheNet v1; predicted
Cd44 (CD44 antigen): listed by NicheNet v1; predicted
Cdh1 (Cadherin-1): listed by NicheNet v1; predicted
Dab2 (Disabled homolog 2): listed by NicheNet v1; predicted
Dsg2 (Desmoglein-2): listed by NicheNet v1; predicted
Fas (Tumor necrosis factor receptor superfamily member 6): listed by NicheNet v1; predicted
Itpr1 (Inositol 1,4,5-trisphosphate-gated calcium channel ITPR1): listed by NicheNet v1; predicted
Itpr3 (Inositol 1,4,5-trisphosphate-gated calcium channel ITPR3): listed by NicheNet v1; predicted
Lrp1 (Prolow-density lipoprotein receptor-related protein 1): listed by ConnectomeDB2025; inferred from the human pair; PMID 36028175
Ntrk1 (High affinity nerve growth factor receptor): listed by NicheNet v1; predicted
Pgr (Progesterone receptor): listed by NicheNet v1; predicted